OptFlux repository model iSR432: Valine, Leucine, and Isoleucine Metabolism
Organism: an organism that the file does not name
5 reactions.

1. Isoleucyl-tRNAsynthetase (ILETRS), EC 6.1.1.5
   ATP C10H12N5O13P3 + ile-L + TRNA(Ile) -> AMP C10H12N5O7P + L-Isoleucyl-tRNA(Ile) + Diphosphate  (cytosol)

2. Leucyl-tRNAsynthetase (LEUTRS), EC 6.1.1.4
   ATP C10H12N5O13P3 + leu-L + TRNA(Leu) -> AMP C10H12N5O7P + L-Leucyl-tRNA(Leu) + Diphosphate  (cytosol)

3. Valyl-tRNAsynthetase (VALTRS), EC 6.1.1.9
   ATP C10H12N5O13P3 + TRNA(Val) + val-L -> AMP C10H12N5O7P + Diphosphate + L-Valyl-tRNA(Val)  (cytosol)

4. Propionyl-CoAcarboxylase,mitochondrial (PPCOAC), EC 6.4.1.3
   ATP C10H12N5O13P3 + Bicarbonate + Propanoyl-CoA -> ADP C10H12N5O10P2 + H+ + (S)-Methylmalonyl-CoA + Phosphate  (cytosol)

5. Methylmalonyl-CoAdecarboxylase (MMCD), EC 4.1.1.41
   H+ + (S)-Methylmalonyl-CoA -> CO2 + Propanoyl-CoA  (cytosol)